Organism: Pseudomonas savastanoi pv. phaseolicola (strain 1448A / Race 6) (Pseudomonas syringae pv. phaseolicola (strain 1448A / Race 6))

Sub-pathway: L-seryl-tRNA(Sec) from L-serine and tRNA(Sec)
Step 1 of 1: Serine--tRNA ligase, gene serS (PSPPH_3089), UniProt Q48H74, EC 6.1.1.11
  tRNA(Ser) + L-serine + ATP = L-seryl-tRNA(Ser) + AMP + diphosphate + H(+) [RHEA:12292]
  tRNA(Sec) + L-serine + ATP = L-seryl-tRNA(Sec) + AMP + diphosphate + H(+) [RHEA:42580]
  Location: Cytoplasm
  Function: Catalyzes the attachment of serine to tRNA(Ser). Is also able to aminoacylate tRNA(Sec) with serine, to form the misacylated tRNA L-seryl-tRNA(Sec), which will be further converted into selenocysteinyl-tRNA(Sec).
  Evidence for the pathway: by sequence model

Pathway: selenocysteinyl-tRNA(Sec) biosynthesis (aminoacyl-trna biosynthesis) in Pseudomonas savastanoi pv. phaseolicola (strain 1448A / Race 6) (Pseudomonas syringae pv. phaseolicola (strain 1448A / Race 6)).
